Compound: 1-Nitro-5-glutathionyl-6-hydroxy-5,6-dihydronaphthalene
KEGG compound C14806

Properties
* Formula: C20H24N4O9S
* Exact mass: 496.1264
* Mol weight: 496.491

Reactions
* 1-Nitronaphthalene-5,6-oxide + Glutathione <=> 1-Nitro-5-glutathionyl-6-hydroxy-5,6-dihydronaphthalene (R07026, EC 2.5.1.18)

Pathways
* Metabolism of xenobiotics by cytochrome P450 (map00980)

Cross-references
* PubChem: 17395804
* ChEBI: 34100
* NIKKAJI: J2.789.446A
